Reaction: H2O + 1-(1-Alkenyl)-sn-glycero-3-phosphoethanolamine <-> Ethanolamine + 1-(1-Alkenyl)-sn-glycero-3-phosphate (SABIO-RK)